# Valerianol
KEGG compound C22174

[Properties]
* Formula: C15H26O
* Exact mass: 222.1984
* Mol weight: 222.3663

[Reactions]
* trans,trans-Farnesyl diphosphate + H2O <=> Valerianol + Diphosphate (R12456, EC 4.2.3.204)

[Cross-references]
* PubChem: 405226365
